Signalling family: Signaling by Glutamate (part 2 of 2)
Organism: Homo sapiens
Source: CellPhoneDB v5

Ligand -> receptor pairs (+ joins subunits):
1. Glutamate (made or released through SLC1A7+GLS2) -> GRM4 (ligand-receptor)
2. Glutamate (made or released through SLC17A6+GLS) -> GRIK1+GRIK4 (ligand-receptor)
3. Glutamate (made or released through SLC17A6+GLS) -> GRIK1+GRIK5 (ligand-receptor)
4. Glutamate (made or released through SLC17A6+GLS) -> GRIK2+GRIK4 (ligand-receptor)
5. Glutamate (made or released through SLC17A6+GLS) -> GRIK2+GRIK5 (ligand-receptor)
6. Glutamate (made or released through SLC17A6+GLS) -> GRIK3+GRIK4 (ligand-receptor)
7. Glutamate (made or released through SLC17A6+GLS) -> GRIK3+GRIK5 (ligand-receptor)
8. Glutamate (made or released through SLC17A6+GLS) -> GRIN1+GRIN2A (ligand-receptor)
9. Glutamate (made or released through SLC17A6+GLS) -> GRIN1+GRIN2B (ligand-receptor)
10. Glutamate (made or released through SLC17A6+GLS) -> GRIN1+GRIN2C (ligand-receptor)
11. Glutamate (made or released through SLC17A6+GLS) -> GRIN1+GRIN2D (ligand-receptor)
12. Glutamate (made or released through SLC17A6+GLS) -> GRM8 (ligand-receptor)
13. Glutamate (made or released through SLC17A6+GLS) -> GRM6 (ligand-receptor)
14. Glutamate (made or released through SLC17A6+GLS) -> GRIK1 (ligand-receptor)
15. Glutamate (made or released through SLC17A6+GLS) -> GRM5 (ligand-receptor)
16. Glutamate (made or released through SLC17A6+GLS) -> GRIA1 (ligand-receptor)
17. Glutamate (made or released through SLC17A6+GLS) -> GRIA2 (ligand-receptor)
18. Glutamate (made or released through SLC17A6+GLS) -> GRIA3 (ligand-receptor)
19. Glutamate (made or released through SLC17A6+GLS) -> GRIA4 (ligand-receptor)
20. Glutamate (made or released through SLC17A6+GLS) -> GRIK2 (ligand-receptor)
21. Glutamate (made or released through SLC17A6+GLS) -> GRIK3 (ligand-receptor)
22. Glutamate (made or released through SLC17A6+GLS) -> GRM1 (ligand-receptor)
23. Glutamate (made or released through SLC17A6+GLS) -> GRM2 (ligand-receptor)
24. Glutamate (made or released through SLC17A6+GLS) -> GRM7 (ligand-receptor)
25. Glutamate (made or released through SLC17A6+GLS) -> GRM3 (ligand-receptor)
26. Glutamate (made or released through SLC17A6+GLS) -> GRM4 (ligand-receptor)
27. Glutamate (made or released through SLC17A7+GLS) -> GRIK1+GRIK4 (ligand-receptor)
28. Glutamate (made or released through SLC17A7+GLS) -> GRIK1+GRIK5 (ligand-receptor)
29. Glutamate (made or released through SLC17A7+GLS) -> GRIK2+GRIK4 (ligand-receptor)
30. Glutamate (made or released through SLC17A7+GLS) -> GRIK2+GRIK5 (ligand-receptor)
31. Glutamate (made or released through SLC17A7+GLS) -> GRIK3+GRIK4 (ligand-receptor)
32. Glutamate (made or released through SLC17A7+GLS) -> GRIK3+GRIK5 (ligand-receptor)
33. Glutamate (made or released through SLC17A7+GLS) -> GRIN1+GRIN2A (ligand-receptor)
34. Glutamate (made or released through SLC17A7+GLS) -> GRIN1+GRIN2B (ligand-receptor)
35. Glutamate (made or released through SLC17A7+GLS) -> GRIN1+GRIN2C (ligand-receptor)
36. Glutamate (made or released through SLC17A7+GLS) -> GRIN1+GRIN2D (ligand-receptor)
37. Glutamate (made or released through SLC17A7+GLS) -> GRM8 (ligand-receptor)
38. Glutamate (made or released through SLC17A7+GLS) -> GRM6 (ligand-receptor)
39. Glutamate (made or released through SLC17A7+GLS) -> GRIK1 (ligand-receptor)
40. Glutamate (made or released through SLC17A7+GLS) -> GRM5 (ligand-receptor)
41. Glutamate (made or released through SLC17A7+GLS) -> GRIA1 (ligand-receptor)
42. Glutamate (made or released through SLC17A7+GLS) -> GRIA2 (ligand-receptor)
43. Glutamate (made or released through SLC17A7+GLS) -> GRIA3 (ligand-receptor)
44. Glutamate (made or released through SLC17A7+GLS) -> GRIA4 (ligand-receptor)
45. Glutamate (made or released through SLC17A7+GLS) -> GRIK2 (ligand-receptor)
46. Glutamate (made or released through SLC17A7+GLS) -> GRIK3 (ligand-receptor)
47. Glutamate (made or released through SLC17A7+GLS) -> GRM1 (ligand-receptor)
48. Glutamate (made or released through SLC17A7+GLS) -> GRM2 (ligand-receptor)
49. Glutamate (made or released through SLC17A7+GLS) -> GRM7 (ligand-receptor)
50. Glutamate (made or released through SLC17A7+GLS) -> GRM3 (ligand-receptor)
51. Glutamate (made or released through SLC17A7+GLS) -> GRM4 (ligand-receptor)
52. Glutamate (made or released through SLC17A8+GLS) -> GRIK1+GRIK4 (ligand-receptor)
53. Glutamate (made or released through SLC17A8+GLS) -> GRIK1+GRIK5 (ligand-receptor)
54. Glutamate (made or released through SLC17A8+GLS) -> GRIK2+GRIK4 (ligand-receptor)
55. Glutamate (made or released through SLC17A8+GLS) -> GRIK2+GRIK5 (ligand-receptor)
56. Glutamate (made or released through SLC17A8+GLS) -> GRIK3+GRIK4 (ligand-receptor)
57. Glutamate (made or released through SLC17A8+GLS) -> GRIK3+GRIK5 (ligand-receptor)
58. Glutamate (made or released through SLC17A8+GLS) -> GRIN1+GRIN2A (ligand-receptor)
59. Glutamate (made or released through SLC17A8+GLS) -> GRIN1+GRIN2B (ligand-receptor)
60. Glutamate (made or released through SLC17A8+GLS) -> GRIN1+GRIN2C (ligand-receptor)
61. Glutamate (made or released through SLC17A8+GLS) -> GRIN1+GRIN2D (ligand-receptor)
62. Glutamate (made or released through SLC17A8+GLS) -> GRM8 (ligand-receptor)
63. Glutamate (made or released through SLC17A8+GLS) -> GRM6 (ligand-receptor)
64. Glutamate (made or released through SLC17A8+GLS) -> GRIK1 (ligand-receptor)
65. Glutamate (made or released through SLC17A8+GLS) -> GRM5 (ligand-receptor)
66. Glutamate (made or released through SLC17A8+GLS) -> GRIA1 (ligand-receptor)
67. Glutamate (made or released through SLC17A8+GLS) -> GRIA2 (ligand-receptor)
68. Glutamate (made or released through SLC17A8+GLS) -> GRIA3 (ligand-receptor)
69. Glutamate (made or released through SLC17A8+GLS) -> GRIA4 (ligand-receptor)
70. Glutamate (made or released through SLC17A8+GLS) -> GRIK2 (ligand-receptor)
71. Glutamate (made or released through SLC17A8+GLS) -> GRIK3 (ligand-receptor)
72. Glutamate (made or released through SLC17A8+GLS) -> GRM1 (ligand-receptor)
73. Glutamate (made or released through SLC17A8+GLS) -> GRM2 (ligand-receptor)
74. Glutamate (made or released through SLC17A8+GLS) -> GRM7 (ligand-receptor)
75. Glutamate (made or released through SLC17A8+GLS) -> GRM3 (ligand-receptor)
76. Glutamate (made or released through SLC17A8+GLS) -> GRM4 (ligand-receptor)
77. Glutamate (made or released through SLC1A1+GLS) -> GRIK1+GRIK4 (ligand-receptor)
78. Glutamate (made or released through SLC1A1+GLS) -> GRIK1+GRIK5 (ligand-receptor)
79. Glutamate (made or released through SLC1A1+GLS) -> GRIK2+GRIK4 (ligand-receptor)
80. Glutamate (made or released through SLC1A1+GLS) -> GRIK2+GRIK5 (ligand-receptor)
81. Glutamate (made or released through SLC1A1+GLS) -> GRIK3+GRIK4 (ligand-receptor)
82. Glutamate (made or released through SLC1A1+GLS) -> GRIK3+GRIK5 (ligand-receptor)
83. Glutamate (made or released through SLC1A1+GLS) -> GRIN1+GRIN2A (ligand-receptor)
84. Glutamate (made or released through SLC1A1+GLS) -> GRIN1+GRIN2B (ligand-receptor)
85. Glutamate (made or released through SLC1A1+GLS) -> GRIN1+GRIN2C (ligand-receptor)
86. Glutamate (made or released through SLC1A1+GLS) -> GRIN1+GRIN2D (ligand-receptor)
87. Glutamate (made or released through SLC1A1+GLS) -> GRM8 (ligand-receptor)
88. Glutamate (made or released through SLC1A1+GLS) -> GRM6 (ligand-receptor)
89. Glutamate (made or released through SLC1A1+GLS) -> GRIK1 (ligand-receptor)
90. Glutamate (made or released through SLC1A1+GLS) -> GRM5 (ligand-receptor)
91. Glutamate (made or released through SLC1A1+GLS) -> GRIA1 (ligand-receptor)
92. Glutamate (made or released through SLC1A1+GLS) -> GRIA2 (ligand-receptor)
93. Glutamate (made or released through SLC1A1+GLS) -> GRIA3 (ligand-receptor)
94. Glutamate (made or released through SLC1A1+GLS) -> GRIA4 (ligand-receptor)
95. Glutamate (made or released through SLC1A1+GLS) -> GRIK2 (ligand-receptor)
96. Glutamate (made or released through SLC1A1+GLS) -> GRIK3 (ligand-receptor)
97. Glutamate (made or released through SLC1A1+GLS) -> GRM1 (ligand-receptor)
98. Glutamate (made or released through SLC1A1+GLS) -> GRM2 (ligand-receptor)
99. Glutamate (made or released through SLC1A1+GLS) -> GRM7 (ligand-receptor)
100. Glutamate (made or released through SLC1A1+GLS) -> GRM3 (ligand-receptor)
101. Glutamate (made or released through SLC1A1+GLS) -> GRM4 (ligand-receptor)
102. Glutamate (made or released through SLC1A2+GLS) -> GRIK1+GRIK4 (ligand-receptor)
103. Glutamate (made or released through SLC1A2+GLS) -> GRIK1+GRIK5 (ligand-receptor)
104. Glutamate (made or released through SLC1A2+GLS) -> GRIK2+GRIK4 (ligand-receptor)
105. Glutamate (made or released through SLC1A2+GLS) -> GRIK2+GRIK5 (ligand-receptor)
106. Glutamate (made or released through SLC1A2+GLS) -> GRIK3+GRIK4 (ligand-receptor)
107. Glutamate (made or released through SLC1A2+GLS) -> GRIK3+GRIK5 (ligand-receptor)
108. Glutamate (made or released through SLC1A2+GLS) -> GRIN1+GRIN2A (ligand-receptor)
109. Glutamate (made or released through SLC1A2+GLS) -> GRIN1+GRIN2B (ligand-receptor)
110. Glutamate (made or released through SLC1A2+GLS) -> GRIN1+GRIN2C (ligand-receptor)
111. Glutamate (made or released through SLC1A2+GLS) -> GRIN1+GRIN2D (ligand-receptor)
112. Glutamate (made or released through SLC1A2+GLS) -> GRM8 (ligand-receptor)
113. Glutamate (made or released through SLC1A2+GLS) -> GRM6 (ligand-receptor)
114. Glutamate (made or released through SLC1A2+GLS) -> GRIK1 (ligand-receptor)
115. Glutamate (made or released through SLC1A2+GLS) -> GRM5 (ligand-receptor)
116. Glutamate (made or released through SLC1A2+GLS) -> GRIA1 (ligand-receptor)
117. Glutamate (made or released through SLC1A2+GLS) -> GRIA2 (ligand-receptor)
118. Glutamate (made or released through SLC1A2+GLS) -> GRIA3 (ligand-receptor)
119. Glutamate (made or released through SLC1A2+GLS) -> GRIA4 (ligand-receptor)
120. Glutamate (made or released through SLC1A2+GLS) -> GRIK2 (ligand-receptor)
121. Glutamate (made or released through SLC1A2+GLS) -> GRIK3 (ligand-receptor)
122. Glutamate (made or released through SLC1A2+GLS) -> GRM1 (ligand-receptor)
123. Glutamate (made or released through SLC1A2+GLS) -> GRM2 (ligand-receptor)
124. Glutamate (made or released through SLC1A2+GLS) -> GRM7 (ligand-receptor)
125. Glutamate (made or released through SLC1A2+GLS) -> GRM3 (ligand-receptor)
126. Glutamate (made or released through SLC1A2+GLS) -> GRM4 (ligand-receptor)
127. Glutamate (made or released through SLC1A3+GLS) -> GRIK1+GRIK4 (ligand-receptor)
128. Glutamate (made or released through SLC1A3+GLS) -> GRIK1+GRIK5 (ligand-receptor)
129. Glutamate (made or released through SLC1A3+GLS) -> GRIK2+GRIK4 (ligand-receptor)
130. Glutamate (made or released through SLC1A3+GLS) -> GRIK2+GRIK5 (ligand-receptor)
131. Glutamate (made or released through SLC1A3+GLS) -> GRIK3+GRIK4 (ligand-receptor)
132. Glutamate (made or released through SLC1A3+GLS) -> GRIK3+GRIK5 (ligand-receptor)
133. Glutamate (made or released through SLC1A3+GLS) -> GRIN1+GRIN2A (ligand-receptor)
134. Glutamate (made or released through SLC1A3+GLS) -> GRIN1+GRIN2B (ligand-receptor)
135. Glutamate (made or released through SLC1A3+GLS) -> GRIN1+GRIN2C (ligand-receptor)
136. Glutamate (made or released through SLC1A3+GLS) -> GRIN1+GRIN2D (ligand-receptor)
137. Glutamate (made or released through SLC1A3+GLS) -> GRM8 (ligand-receptor)
138. Glutamate (made or released through SLC1A3+GLS) -> GRM6 (ligand-receptor)
139. Glutamate (made or released through SLC1A3+GLS) -> GRIK1 (ligand-receptor)
140. Glutamate (made or released through SLC1A3+GLS) -> GRM5 (ligand-receptor)
141. Glutamate (made or released through SLC1A3+GLS) -> GRIA1 (ligand-receptor)
142. Glutamate (made or released through SLC1A3+GLS) -> GRIA2 (ligand-receptor)
143. Glutamate (made or released through SLC1A3+GLS) -> GRIA3 (ligand-receptor)
144. Glutamate (made or released through SLC1A3+GLS) -> GRIA4 (ligand-receptor)
145. Glutamate (made or released through SLC1A3+GLS) -> GRIK2 (ligand-receptor)
146. Glutamate (made or released through SLC1A3+GLS) -> GRIK3 (ligand-receptor)
147. Glutamate (made or released through SLC1A3+GLS) -> GRM1 (ligand-receptor)
148. Glutamate (made or released through SLC1A3+GLS) -> GRM2 (ligand-receptor)
149. Glutamate (made or released through SLC1A3+GLS) -> GRM7 (ligand-receptor)
150. Glutamate (made or released through SLC1A3+GLS) -> GRM3 (ligand-receptor)
151. Glutamate (made or released through SLC1A3+GLS) -> GRM4 (ligand-receptor)
152. Glutamate (made or released through SLC1A6+GLS) -> GRIK1+GRIK4 (ligand-receptor)
153. Glutamate (made or released through SLC1A6+GLS) -> GRIK1+GRIK5 (ligand-receptor)
154. Glutamate (made or released through SLC1A6+GLS) -> GRIK2+GRIK4 (ligand-receptor)
155. Glutamate (made or released through SLC1A6+GLS) -> GRIK2+GRIK5 (ligand-receptor)
156. Glutamate (made or released through SLC1A6+GLS) -> GRIK3+GRIK4 (ligand-receptor)
157. Glutamate (made or released through SLC1A6+GLS) -> GRIK3+GRIK5 (ligand-receptor)
158. Glutamate (made or released through SLC1A6+GLS) -> GRIN1+GRIN2A (ligand-receptor)
159. Glutamate (made or released through SLC1A6+GLS) -> GRIN1+GRIN2B (ligand-receptor)
160. Glutamate (made or released through SLC1A6+GLS) -> GRIN1+GRIN2C (ligand-receptor)
161. Glutamate (made or released through SLC1A6+GLS) -> GRIN1+GRIN2D (ligand-receptor)
162. Glutamate (made or released through SLC1A6+GLS) -> GRM8 (ligand-receptor)
163. Glutamate (made or released through SLC1A6+GLS) -> GRM6 (ligand-receptor)
164. Glutamate (made or released through SLC1A6+GLS) -> GRIK1 (ligand-receptor)
165. Glutamate (made or released through SLC1A6+GLS) -> GRM5 (ligand-receptor)
166. Glutamate (made or released through SLC1A6+GLS) -> GRIA1 (ligand-receptor)
167. Glutamate (made or released through SLC1A6+GLS) -> GRIA2 (ligand-receptor)
168. Glutamate (made or released through SLC1A6+GLS) -> GRIA3 (ligand-receptor)
169. Glutamate (made or released through SLC1A6+GLS) -> GRIA4 (ligand-receptor)
170. Glutamate (made or released through SLC1A6+GLS) -> GRIK2 (ligand-receptor)
171. Glutamate (made or released through SLC1A6+GLS) -> GRIK3 (ligand-receptor)
172. Glutamate (made or released through SLC1A6+GLS) -> GRM1 (ligand-receptor)
173. Glutamate (made or released through SLC1A6+GLS) -> GRM2 (ligand-receptor)
174. Glutamate (made or released through SLC1A6+GLS) -> GRM7 (ligand-receptor)
175. Glutamate (made or released through SLC1A6+GLS) -> GRM3 (ligand-receptor)
176. Glutamate (made or released through SLC1A6+GLS) -> GRM4 (ligand-receptor)
177. Glutamate (made or released through SLC1A7+GLS) -> GRIK1+GRIK4 (ligand-receptor)
178. Glutamate (made or released through SLC1A7+GLS) -> GRIK1+GRIK5 (ligand-receptor)
179. Glutamate (made or released through SLC1A7+GLS) -> GRIK2+GRIK4 (ligand-receptor)
180. Glutamate (made or released through SLC1A7+GLS) -> GRIK2+GRIK5 (ligand-receptor)
181. Glutamate (made or released through SLC1A7+GLS) -> GRIK3+GRIK4 (ligand-receptor)
182. Glutamate (made or released through SLC1A7+GLS) -> GRIK3+GRIK5 (ligand-receptor)
183. Glutamate (made or released through SLC1A7+GLS) -> GRIN1+GRIN2A (ligand-receptor)
184. Glutamate (made or released through SLC1A7+GLS) -> GRIN1+GRIN2B (ligand-receptor)
185. Glutamate (made or released through SLC1A7+GLS) -> GRIN1+GRIN2C (ligand-receptor)
186. Glutamate (made or released through SLC1A7+GLS) -> GRIN1+GRIN2D (ligand-receptor)
187. Glutamate (made or released through SLC1A7+GLS) -> GRM8 (ligand-receptor)
188. Glutamate (made or released through SLC1A7+GLS) -> GRM6 (ligand-receptor)
189. Glutamate (made or released through SLC1A7+GLS) -> GRIK1 (ligand-receptor)
190. Glutamate (made or released through SLC1A7+GLS) -> GRM5 (ligand-receptor)
191. Glutamate (made or released through SLC1A7+GLS) -> GRIA1 (ligand-receptor)
192. Glutamate (made or released through SLC1A7+GLS) -> GRIA2 (ligand-receptor)
193. Glutamate (made or released through SLC1A7+GLS) -> GRIA3 (ligand-receptor)
194. Glutamate (made or released through SLC1A7+GLS) -> GRIA4 (ligand-receptor)
195. Glutamate (made or released through SLC1A7+GLS) -> GRIK2 (ligand-receptor)
196. Glutamate (made or released through SLC1A7+GLS) -> GRIK3 (ligand-receptor)
197. Glutamate (made or released through SLC1A7+GLS) -> GRM1 (ligand-receptor)
198. Glutamate (made or released through SLC1A7+GLS) -> GRM2 (ligand-receptor)
199. Glutamate (made or released through SLC1A7+GLS) -> GRM7 (ligand-receptor)
200. Glutamate (made or released through SLC1A7+GLS) -> GRM3 (ligand-receptor)
201. Glutamate (made or released through SLC1A7+GLS) -> GRM4 (ligand-receptor)

Ligand-side genes: GLS (Glutaminase kidney isoform, mitochondrial); GLS2 (Glutaminase liver isoform, mitochondrial); SLC17A6 (Vesicular glutamate transporter 2); SLC17A7 (Vesicular glutamate transporter 1); SLC17A8 (Vesicular glutamate transporter 3); SLC1A1 (Excitatory amino acid transporter 3); SLC1A2 (Excitatory amino acid transporter 2); SLC1A3 (Excitatory amino acid transporter 1); SLC1A6 (Excitatory amino acid transporter 4); SLC1A7 (Excitatory amino acid transporter 5)
Receptor genes: GRIA1 (Glutamate receptor 1); GRIA2 (Glutamate receptor 2); GRIA3 (Glutamate receptor 3); GRIA4 (Glutamate receptor 4); GRIK1 (Glutamate receptor ionotropic, kainate 1); GRIK2 (Glutamate receptor ionotropic, kainate 2); GRIK3 (Glutamate receptor ionotropic, kainate 3); GRIK4 (Glutamate receptor ionotropic, kainate 4); GRIK5 (Glutamate receptor ionotropic, kainate 5); GRIN1 (Glutamate receptor ionotropic, NMDA 1); GRIN2A (Glutamate receptor ionotropic, NMDA 2A); GRIN2B (Glutamate receptor ionotropic, NMDA 2B); GRIN2C (Glutamate receptor ionotropic, NMDA 2C); GRIN2D (Glutamate receptor ionotropic, NMDA 2D); GRM1 (Metabotropic glutamate receptor 1); GRM2 (Metabotropic glutamate receptor 2); GRM3 (Metabotropic glutamate receptor 3); GRM4 (Metabotropic glutamate receptor 4); GRM5 (Metabotropic glutamate receptor 5); GRM6 (Metabotropic glutamate receptor 6); GRM7 (Metabotropic glutamate receptor 7); GRM8 (Metabotropic glutamate receptor 8)